RANKL promotes OC differentiation through the TAK1/MKK6 signaling pathway, leading to p65 phosphorylation and induction of NFATc1 expression
Impact of reactive oxygen species on bone regeneration in diabetes: Mechanisms and therapeutic strategies. Keyue Tian, et al. Redox Biol. 2025 Dec;88(NA). PMC12685558, F2

RANKL promotes OC differentiation through the TAK1/MKK6 signaling pathway, leading to p65 phosphorylation and induction of NFATc1 expression. During osteoclastogenesis, NFATc1 mediates the upregulation of SLC7A11, which enhances intracellular cystine accumulation and increases OC sensitivity to TXNRD1 inhibitors, resulting in selective OC death [78,79].AOs can inhibit RANKL-induced OC differentiation, hydroxyapatite resorption activity, and the expression of key genes associated with osteoclastogenesis [80]. The p38 MAPK pathway coordinates bone resorption and remodeling by activating downstream target kinases [81]. The ERK pathway involves a ROS-mediated receptor activation mechanism, and the addition of IL-17 significantly promotes the differentiation of OC precursor cells [82]. CA prevents bone loss and inhibits osteoclastogenesis by suppressing intracellular ROS levels, while also reducing MAPK/ERK pathway activity and weakening osteoclast function [83]. Mitochondrial ROS generation is indispensable during OC formation; thus, targeting and eliminating mitochondrial ROS can suppress OC development [84]. Cellular iron homeostasis regulation and Nrf2 activity modulation control osteoclast differentiation and function, primarily involving six-transmembrane epithelial antigen of the prostate 4 (Steap4), an endosomal enzyme that reduces Fe3+ to Fe2+ [85]

Possible Homo sapiens genes, matched automatically to the figure's text: NFATC1, STEAP4, MMP9, ACP5, CTSK
